A compound

Properties
Formula: C17H14O5
Exact mass: 298.0841
Mol weight: 298.29

Classification
Lipids > PK  Polyketides > PK12 Flavonoids > PK1211 Flavones and Flavonols
Phytochemical compounds > Flavonoids > Flavonoids > Flavones

This compound is Apigenin 7,4'-dimethyl ether.
KEGG compound C10019
Also called: Apigenin dimethylether

Cross-references
CAS: 5128-44-9
PubChem: 12205
ChEBI: 2769
LIPIDMAPS: LMPK12111029
KNApSAcK: C00001016
J-GLOBAL: J145.240A
